MNXR171953: reaction in the MetaNetX namespace

Reaction: octadecanoyl-[ACP] + H2O = holo-[ACP] + octadecanoate
Not balanced or not checked.
Compounds:
- octadecanoyl-[ACP] (MNXM1091266; rheaG:9656)
- H2O (WATER; mnx:WATER), H2O, charge 0, SMILES [H]O[H]
- holo-[ACP] (MNXM1091285; rheaG:9685)
- octadecanoate (MNXM236; chebi:25629), C18H35O2, charge -1, SMILES CCCCCCCCCCCCCCCCCC(=O)[O-]

The same reaction in each source database:
- Rhea 63204: octadecanoyl-[ACP] + H2O = octadecanoate + holo-[ACP] + H(+)
